Organism: Saccharomyces cerevisiae S288C

Components:
- LEM3 (Phospholipid-transporting ATPase accessory subunit LEM3, UniProt P42838)
- DNF2 (Phospholipid-transporting ATPase DNF2, UniProt Q12675)

EC: 3.6.3.1
Evidence: physical interaction evidence used in manual assertion (ECO:0000353); intact:EBI-13643410
References: PMID 27458383

Complex: DNF2-LEM3 P4-ATPase complex
Complex Portal accession: CPX-1022
Also called: DNF2-LEM3 phospholipid flippase complex; LEM3-DNF2 complex; Aminophospholipid translocase complex; APLT complex

A membrane pump which actively translocates, or flips, phospholipids across cell membranes from the exoplasmic to the cytoplasmic leaflet of the lipid bilayer. This generates and maintains membrane lipid asymmetry, a property essential for a wide variety of cellular processes such as vesicle budding and intracellular vesicle trafficking. Transport is accomplished by cyclic changes between two main enzyme conformations, during which the DNF2 ATPase is phosphorylated by ATP at a conserved aspartate residue (Asp-712) and subsequently dephosphorylated. These processes are coupled to vectorial transport and counter-transport by a controlled opening and closing of cytoplasmic and exoplasmic pathways, which give access to the ion-binding sites that are buried inside the membrane-spanning region of the pump. Also involved in transport of the tryptophan permease TAT2 to the plasma membrane.

Properties: The membrane domain of DNF2 serves as the pathway for translocation of lipid substrates across cell membranes and is predicted to contain 10 transmembrane segments. LEM3 is a membrane glycoprotein.

Gene Ontology: ATP binding (GO:0005524); ATPase-coupled intramembrane lipid transporter activity (GO:0140326); phospholipid-translocating ATPase complex (GO:1990531); phospholipid translocation (GO:0045332)